Bandgap-engineered Fe-doped LaCoO3 perovskites for solar-driven photocatalytic degradation of crystal violet
Bandgap-engineered Fe-doped LaCoO3 perovskites for solar-driven photocatalytic degradation of crystal violet. Rishabh Kamal, et al. BMC Chem. 2026 Dec;20(1). PMC13273936, S1

Possible mechanistic pathway for synthesis of Fe doped LaCoO3 (LCFO)
